The RAS signaling pathway
Molecular Genetics of Pancreatic Ductal Adenocarcinomas and Recent Implications for Translational Efforts. Georg Feldmann, et al. J Mol Diagn. 2008 Mar;10(2):111-122. PMC2259464, F1

The RAS signaling pathway. RAS proteins are transiently activated by a wide range of extraneous signals, such as binding of growth factor ligands to the cognate growth factor receptor. In its active state, RAS is bound to GTP, and inactivation occurs through guanosine triphosphate-activating proteins (GAPs), which promote GTP hydrolysis. RAS proteins engage a number of downstream effector pathways, including RAF-mitogen activated protein kinase (RAF-MAPK), phosphoinsositide-3-kinase (PI3K), and RalGDS pathways. The proximal proteins in these signaling cascades, in turn, activate downstream intermediaries (eg, MEK/ERK, AKT, RAL) that mediate diverse cellular functions such as proliferation, cell survival, and cell motility. Oncogenic mutations of the KRAS2 gene, which compromises the intrinsic GTPase activity of the encoded protein, render the pathway constitutively active in pancreatic cancer. (Reproduced with permission from the International Society of Gastrointestinal Oncology).

Automatic matches of the figure's words to Homo sapiens gene names (unchecked): KRAS, HRAS, NRAS, RASA1, RGS6, PIK3CA, PIK3CB, PIK3CD, PIK3CG, PIK3R3, PIK3R4, PIK3R5, PIK3R6, PIK3R1, PIK3R2, RALGDS, ZHX2, ARAF, BRAF, RAF1, RALA, RALB, MAP2K7, MAP2K1, MAP2K2, AKT1, RAC1, RAC2, RAC3, RHOG, AKT2, AKT3, CHUK, IKBKB, IKBKG, IKBKE, TBK1, CASP1, CASP2, CASP4, CASP5, CASP6, CASP8, CASP9, CASP10, CASP12, CASP14, CASP3, CASP7, BAD, EPHB2, MAPK1, MAPK3, NFKB1, RELA, RELB, REL, NFKB2
